Candidate Homo sapiens genes, from OCR of the figure and alias matching: IGF1, PTEN, GSK3B, FOXO3, SIRT1

Caption: NRF2- and SIRT1-signaling pathways targeted by antioxidant compounds. Under normal homeostatic conditions, NRF2 transcriptional activity is inhibited by KEAP1 and PTEN. KEAP1 directly interacts with NRF2 and mediates its ubiquitination and subsequent proteasomal degradation. Furthermore, PTEN eliminates 3-phosphoinositides (PIP3) required for AKT activation, thus leading to GSK3β activation and NRF2 phosphorylation. In vivo antioxidants act as electrophiles that modify and inhibit KEAP1 and PTEN. When KEAP1 is oxidized, its interaction with NRF2 is disrupted and NRF2 half-life increases. Electrophiles also inhibit the redox-sensitive phosphatase PTEN, allowing PIP3 accumulation, AKT activation, and GSK3β inactivation. In these conditions, NRF2 is translocated to the nucleus where it binds to the electrophile response element (EpRE) and drives the expression of antioxidant defence genes. Additionally, antioxidant compounds modulate SIRT1 pathway favouring the antioxidant defence response and mitochondrial biogenesis by activation of FOXOa3 and PGC1α transcription factors, respectively.
Paper: Altered Redox Homeostasis in Branched-Chain Amino Acid Disorders, Organic Acidurias, and Homocystinuria. Eva Richard, et al. Oxid Med Cell Longev. 2018;2018:1246069. PMC5884027, F2
Pathway figure: NRF2- and SIRT1-signaling pathways targeted by antioxidant compounds
